MNXR159738: Transport of N-Acetyl-L-Aspartate

Reaction: N-acetyl-L-aspartate (MNXM2139) [side 1] + 3 Na(+) (MNXM27) [side 1] = N-acetyl-L-aspartate (MNXM2139) [side 2] + 3 Na(+) (MNXM27) [side 2]
Mass and charge balanced. Transport between compartments.

The same reaction in each source database:
- BiGG NACASPt (Transport of N-Acetyl-L-Aspartate): 3 Sodium [extracellular] + N-Acetyl-L-aspartate [extracellular] = 3 Sodium [cytosol] + N-Acetyl-L-aspartate [cytosol]
- Rhea 71947: N-acetyl-L-aspartate(out) + 3 Na(+)(out) = N-acetyl-L-aspartate(in) + 3 Na(+)(in)
- VMH NACASPt: 3 Sodium [cytosol] + N-acetyl-L-aspartate(2-) [cytosol] => 3 Sodium [extracellular] + N-acetyl-L-aspartate(2-) [extracellular]
